D-alanine biosynthesis in Francisella philomiragia subsp. philomiragia (strain ATCC 25017 / CCUG 19701 / FSC 153 / O#319-036)

Class: Amino-acid biosynthesis

Sub-pathway: D-alanine from L-alanine
Step 1 of 1: Alanine racemase, gene alr (Fphi_0131), UniProt B0TYB0, EC 5.1.1.1
  L-alanine = D-alanine [RHEA:20249]
  Cofactors: pyridoxal 5'-phosphate
  Function: Catalyzes the interconversion of L-alanine and D-alanine. May also act on other amino acids.
  Evidence for the pathway: by sequence model
